Sphingoid (cpd00267) in ModelSEED biochemistry

formula C18H38NO2, charge 1, mass 300.0; SMILES CCCCCCCCCCCCC/C=C/[C@@H](O)[C@@H]([NH3+])CO; InChIKey WWUZIQQURGPMPG-KRWOKUGFSA-O

Synonyms: (2S,3R,4E)-1,3-dihydroxyoctadec-4-en-2-aminium; (4E)-sphing-4-enine; 2-amino-4-octadecene-1,3-diol; D-erythro-sphingosine; Sphing-4-enine; Sphingenine; Sphingosine; sphing-4-enine

KEGG C00319; MetaCyc SPHINGOSINE; ChEBI 57756; BiGG sphings

Formed in:
- H2O + H+ + Ceramide <=> Carboxylic acid + Sphingoid (rxn01085, EC 3.5.1.23)
- H2O + Sphingosine 1-phosphate => Phosphate + Sphingoid (rxn04377, EC 3.1.3.-, 3.1.3.4)
- H2O + H+ + Ceramide <=> Sphingoid + Fatty acid (rxn15216, EC 3.5.1.23)
- H2O + Ceramides <=> Sphingoid + Carboxylates (rxn19281, EC 3.5.1.23)
- Sphingoid [inside] <=> Sphingoid [outside] (rxn32034)
- H2O + H+ + Ceramide <=> Sphingoid + Fatty-Acids (rxn40731, EC 3.5.1.23)
- H2O + H+ + an N-acylsphing-4-enine <=> Carboxylic acid + Sphingoid (rxn49374)
- H2O [inside] + ATP [inside] + Sphingoid [inside] => ADP [inside] + Phosphate [inside] + H+ [inside] + Sphingoid [outside] (rxn50853)
- H2O + sphing-4-enine-16-ceramide <=> Palmitate + Sphingoid (rxn50900)
- H2O + Sphingosyl-phosphocholine => H+ + Sphingoid + Phosphocholine (rxn51316)
- H2O + N-(15Z-tetracosenoyl)-sphing-4-enine <=> Sphingoid + Nervonic acid (rxn51355)
- H2O + N-eicosanoyl-sphing-4-enine <=> Sphingoid + Arachidic acid (rxn51357)
- H2O + N-octadecanoylsphing-4-enine <=> Sphingoid + ocdca (rxn51358)
- H2O + N-tetracosanoyl-sphing-4-enine <=> Sphingoid + tetracosanoate (rxn51359)
- H2O + N-(Tetradecanoyl)-sphing-4-enine <=> Sphingoid + Myristic acid (rxn51360)
- H2O + N-dodecanoylsphing-4-enine <=> Sphingoid + ddca (rxn51361)
- H2O + N-(hexanoyl)sphing-4-enine <=> Sphingoid + Hexanoate (rxn51362)
- H2O + N-(9Z-octadecenoyl)-sphing-4-enine <=> Sphingoid + Oleate (rxn51363)
- H2O + Psychosine <=> Galactose + Sphingoid (rxn51823)
- H2O + N-octanoylsphing-4-enine <=> Sphingoid + octanoate (rxn52021)
- H2O + N-(5Z,8Z,11Z,14Z-eicosatetraenoyl)-sphing-4-enine <=> Arachidonate + Sphingoid (rxn52064)
- H2O + N-(11Z-eicosenoyl)-sphing-4-enine <=> Sphingoid + Icosenoic acid (rxn52065)
- H2O + N-(acetyl)-sphing-4-enine <=> Acetate + Sphingoid (rxn54479)
- H2O + D-Glucosylsphingosine <=> D-Glucose + Sphingoid (rxn54638)
Consumed in:
- ATP + Sphingoid <=> ADP + H+ + Sphingosine 1-phosphate (rxn01411, EC 2.7.1.91)
- NADP + Sphingoid <=> NADPH + H+ + 3-Ketosphingosine (rxn01412)
- UDP-galactose + Sphingoid <=> UDP + H+ + Psychosine (rxn01413, EC 2.4.1.23)
- CDPcholine + Sphingoid <=> CMP + H+ + Sphingosyl-phosphocholine (rxn01414, EC 2.7.8.10)
- Sphingoid + FADH2 => FAD + Sphinganine (rxn02135, EC 1.3.99.-)
- Sphingoid + Acyl-CoA <=> CoA + H+ + Ceramide (rxn06012, EC 2.3.1.24)
- Sphingoid + ACYL-COA <=> CoA + H+ + Ceramides (rxn27212, EC 2.3.1.24)
- Sphingoid + UDP-D-galactopyranose <=> UDP + H+ + Psychosine (rxn47619, EC 2.4.1.23)
- Sphingoid + C26-CoA <=> CoA + H+ + an N-acylsphing-4-enine (rxn49571)
- Palmitoyl-CoA + Sphingoid <=> CoA + H+ + sphing-4-enine-16-ceramide (rxn50536)
- Sphingoid + strcoa <=> CoA + H+ + N-octadecanoylsphing-4-enine (rxn50537)
- Sphingoid + Nervonoyl-CoA <=> CoA + H+ + N-(15Z-tetracosenoyl)-sphing-4-enine (rxn50609)
- Sphingoid + Lignoceroyl-CoA <=> CoA + H+ + N-tetracosanoyl-sphing-4-enine (rxn50610)
- Sphingoid + C26-CoA <=> CoA + H+ + Ceramide (rxn50612)
- Sphingoid + 1-O-hexadecyl-2-acetyl-sn-glycero-3-phosphocholine <=> H+ + N-(acetyl)-sphing-4-enine + 1-O-hexadecyl-sn-glycero-3-phosphocholine (rxn51387)
- Sphingoid + 1-O-alkyl-2-acyl-sn-glycero-3-phosphocholine <=> H+ + 1-Alkyl-sn-glycero-3-phosphocholine + an N-acylsphing-4-enine (rxn51955)
- Sphingoid + Icosanoyl-CoA <=> CoA + H+ + N-eicosanoyl-sphing-4-enine (rxn52053)
- Sphingoid + Docosenoyl-CoA <=> CoA + H+ + N-(13Z-docosenoyl)-sphing-4-enine (rxn55589)
- 2 S-Adenosyl-L-methionine + Sphingoid <=> 2 S-Adenosyl-homocysteine + 2 H+ + N,N-Dimethylsphing-4-enine (rxn56928)
- Sphingoid + 30-hydroxytriacontanoyl-CoA <=> CoA + H+ + N-(30-hydroxytriacontanoyl)-sphing-4-enine (rxn57263)
- Sphingoid + ACYL-COA <=> CoA + H+ + Ceramide (rxn60369)